Organism: Pseudomonas aeruginosa PAO1
Location: Cytoplasmic
General function: phosphorus metabolic process
Specific function: polyphosphate kinase activity

Protein: hypothetical protein (PA2428)